Complex: Polycomb repressive complex 1, RING1-PCGF2-CBX4-PHC1 variant
Organism: Homo sapiens
Complex Portal accession: CPX-2594
Also called: Canonical PRC1 complex; cPRC1.2 complex; RING1A-PCGF2-CBX4-PHC1 complex

E3 ubiquitin-protein ligase that acts as a transcriptional repressor by mediating the monoubiquitination of Lys-119 of histone H2A, compacting chromatin, stalling RNA polymerase II and transcriptionally silencing genes critical for development. CBX4 contributes to the maintenance of epithelial identity in the developing epidermis by repressing non-epidermal gene expression programs.

Properties: The RING1 and PCGF component associate through extensive contacts between partially hydrophilic surfaces of their RING fingers, forming a heterodimeric RING ubiquitin ligase. The Ub-like motif in RING1 binds the CBX protein. Ub-like motifs of PCGF2/4 proteins bind PHC family members. PRC1 aggregates may form in a cooperativity-driven, hierarchical manner, for example through heterodimerization of RING1-RING2. MBT domain (IPR004092) proteins are often found associated with these complexes.

Gene Ontology: chromatin (GO:0000785); heterochromatin formation (GO:0031507); PRC1 complex (GO:0035102); negative regulation of DNA-templated transcription (GO:0045892); histone ubiquitin ligase activity (H2A-K119 specific) (GO:0140862)

Components:
CBX4 (E3 SUMO-protein ligase CBX4, UniProt O00257)
PCGF2 (Polycomb group RING finger protein 2, UniProt P35227)
PHC1 (Polyhomeotic-like protein 1, UniProt P78364)
RING1 (E3 ubiquitin-protein ligase RING1, UniProt Q06587)

EC: 2.3.2.27
Evidence: biological system reconstruction evidence based on inference from background scientific knowledge used in manual assertion (ECO:0005547)
References: PMID 28087428, PMID 22325352, PMID 26711500, PMID 34680880, PMID 34009336